glycoursodeoxycholic acid
Rattus, Comparative Toxicogenomics Database, MeSH C024033

Interactions in context:
- ABCB11 protein affects the transport of glycoursodeoxycholic acid (PMID 15297262)
- SLC10A1 protein affects the transport of glycoursodeoxycholic acid (PMID 15297262)
